Curated chemical-gene interactions, Comparative Toxicogenomics Database
Organism: Homo sapiens

The compound results in increased expression of mRNA:
- APLN, CNN2, DDIT3, ELFN2, FIBIN, MT1E, MT1F, MT1G, MT1H, MT1L, MT1X, MT2A, PRSS56, SLC30A1, SLC30A2, SLC7A11 (PMID 32870474)
- CAT, CCR2, CD209, FCGR3B, HMOX1, ITGAM, SOD2 (PMID 32712770)

The compound results in decreased expression of protein:
- CCR2, CD163, CD36, CLEC7A, MRC1 (PMID 32712770)
- GNLY, GZMA, GZMK (PMID 22038140)
- GZMB, PRF1 (PMID 21859362)
- FCGR3A (PMID 18670896)

The compound results in increased activity of protein:
- CASP8, CASP9 (PMID 22159898)
- MAPK1, MAPK3 (PMID 21859362)
- CASP3 (PMID 20842346)

The compound results in decreased activity of protein:
- HSD11B2 (PMID 26859423)
- PARK7 (PMID 36842454)
- TGFB1 (PMID 31652400)
- TPO (PMID 9248629)
- UBA1 (PMID 18818210)

The compound results in decreased expression of mRNA:
- CD163, CD36 (PMID 32712770)
- MT4 (PMID 32870474)

The compound results in increased expression of protein:
- CD209, ITGAM (PMID 32712770)
- HMOX1 (PMID 25714994)

The compound affects the expression of mRNA:
- NFE2L2, PPARG (PMID 32712770)
- PDK4 (PMID 32870474)

The compound results in decreased secretion of protein:
- CCL2 (PMID 32712770)

The compound affects the localization of protein:
- CYCS (PMID 20842346)

Interactions in context:
- the compound inhibits the reaction [Lipopolysaccharides results in increased secretion of CCL2 protein] (PMID 32712770)
- Trientine inhibits the reaction [the compound results in increased expression of HMOX1 protein] (PMID 25714994)
- Dithiothreitol inhibits the reaction [the compound results in decreased activity of HSD11B2 protein] (PMID 26859423)
- the compound inhibits the reaction [HSD11B2 protein results in increased oxidation of Hydrocortisone] (PMID 26859423)
- the compound inhibits the reaction [[HSD11B2 protein results in increased oxidation of Hydrocortisone] which results in increased chemical synthesis of Cortisone] (PMID 26859423)
- the compound inhibits the reaction [HSD11B2 protein results in increased reduction of NAD] (PMID 26859423)
- the compound inhibits the reaction [Lipopolysaccharides results in increased secretion of IL1B protein] (PMID 32712770)
- the compound inhibits the reaction [Lipopolysaccharides results in increased secretion of IL6 protein] (PMID 32712770)
- the compound inhibits the reaction [TGFB1 protein results in increased phosphorylation of SMAD3 protein] (PMID 31652400)
- the compound inhibits the reaction [Lipopolysaccharides results in increased secretion of TNF protein] (PMID 16112155, 32712770)
- Trientine inhibits the reaction [the compound results in decreased activity of and results in decreased ubiquitination of UBA1 protein] (PMID 25714994)
- the compound results in decreased activity of and results in decreased ubiquitination of UBA1 protein (PMID 25714994)

Effects on cell and tissue processes:
- the compound affects apoptotic process, in Macrophages (PMID 32712770)
- the compound results in decreased canonical Wnt signaling pathway, in HEK293 Cells (PMID 31652400)
- the compound affects cellular metabolic process, in Macrophages (PMID 32712770)
- the compound results in decreased cellular metabolic process, in Neurons, Cell Line, Tumor (PMID 32870474)
- the compound results in decreased cellular metabolic process, in Dopaminergic Neurons, Cell Line, Transformed (PMID 32870474)
- the compound results in decreased cellular metabolic process, in Neural Stem Cells (PMID 32870474)
- the compound results in increased copper ion import across plasma membrane, in HEK293 Cells (PMID 25714994)
- the compound results in decreased cytoplasm protein quality control by the ubiquitin-proteasome system, in Cell Line, Tumor (PMID 23988235)
- the compound inhibits the reaction [HSD11B2 protein results in increased NADH regeneration], in Kidney, Microsomes (PMID 26859423)
- the compound results in increased necrotic cell death, in Macrophages (PMID 32712770)
- the compound results in decreased neuron projection extension, in Cerebral Cortex, Neurons (PMID 31652400)
- the compound affects phagocytosis, in Macrophages (PMID 32712770)
- [the compound affects phagocytosis] which affects the uptake of Zymosan, in Macrophages (PMID 32712770)
- Trientine inhibits the reaction [the compound results in increased protein oxidation], in HEK293 Cells (PMID 25714994)
- the compound results in increased protein oxidation, in HEK293 Cells (PMID 25714994)
- the compound affects reactive oxygen species metabolic process, in Macrophages (PMID 32712770)
- [the compound affects reactive oxygen species metabolic process] which results in decreased abundance of Reactive Oxygen Species, in Macrophages (PMID 32712770)
- the compound inhibits the reaction [[Tetradecanoylphorbol Acetate affects reactive oxygen species metabolic process] which results in increased abundance of Reactive Oxygen Species], in Macrophages (PMID 32712770)
- the compound inhibits the reaction [[Zinc Oxide affects reactive oxygen species metabolic process] which results in increased abundance of Reactive Oxygen Species], in Macrophages (PMID 32712770)
- the compound results in increased zinc ion import across plasma membrane, in HEK293 Cells (PMID 25714994)

Compound: Ziram (MeSH D015039)
